A glycan

## Properties
  Mass: 2589.4
  Composition: (Gal)3 (GlcNAc)5 (Man)3 (Neu5Ac)2

This glycan is (Gal)3 (GlcNAc)5 (Man)3 (Neu5Ac)2.
KEGG glycan G01794
